Dynamic changes of transcriptome of fifth-instar spodoptera litura larvae in response to insecticide
Dynamic changes of transcriptome of fifth-instar spodoptera litura larvae in response to insecticide. Li Tian, et al. 3 Biotech. 2021 Feb;11(2):98. PMC7840824, F3

Preliminary rough transcriptomic dynamic pathway map for the insecticide response of fifth-instar S. litura based on Enriched differentially regulated Kyoto Encyclopedia of Genes and Genomes (KEGG) terms. The red arrow indicates up-regulated DEGs, and the blue arrow indicates down-regulated DEGs
